Microbiology and Biochemistry of Pesticides Biodegradation
Microbiology and Biochemistry of Pesticides Biodegradation. José Roberto Guerrero Ramírez, et al. Int J Mol Sci. 2023 Nov;24(21). PMC10649977, F2

Aldicarb degradation pathway—adapted and re-drawn from [303]
